Organism: Nicotiana tabacum (Common tobacco)

Member: Isoflavone reductase homolog A622, gene A622, UniProt P52579, EC 1.3.1.-
  Location: Cytoplasm
  Function: Involved in the biosynthesis of pyridine alkaloid natural products, leading mainly to the production of anabasine, anatabine, nicotine and nornicotine, effective deterrents against herbivores with antiparasitic and pesticide properties (neurotoxins); nornicotine serves as the precursor in the synthesis of the carcinogen compound N'-nitrosonornicotine (NNN) (PubMed:19002761, PubMed:31276744). Probable NADPH-dependent oxidoreductase that binds NADPH in vitro. Does not seem to be involved in the NADPH-dependent reduction of phenylcoumaran benzylic ethers (PubMed:12369619). Reductase that may be involved in a late step of tobacco alkaloid biosynthesis. Maybe involved in either the formation of a nicotinic acid-derived precursor or the final condensation reaction of tobacco alkaloids (PubMed:19002761).
  Evidence for the pathway: experimental (PMID:19002761)
Member: Isoflavone reductase homolog A622-like, gene A622L, UniProt B6VRE6, EC 1.3.1.-
  Location: Cytoplasm
  Function: Involved in the biosynthesis of pyridine alkaloid natural products, leading mainly to the production of anabasine, anatabine, nicotine and nornicotine, effective deterrents against herbivores with antiparasitic and pesticide properties (neurotoxins); nornicotine serves as the precursor in the synthesis of the carcinogen compound N'-nitrosonornicotine (NNN) (PubMed:19002761). Reductase that may be involved in a late step of tobacco alkaloid biosynthesis (PubMed:19002761). Maybe involved in either the formation of a nicotinic acid-derived precursor or the final condensation reaction of tobacco alkaloids (PubMed:19002761).
  Evidence for the pathway: experimental (PMID:19002761)
Member: Arginine decarboxylase 1A, chloroplastic, gene ADC1A, UniProt A0A1S3YCW2, EC 4.1.1.19
  L-arginine + H(+) = agmatine + CO2 [RHEA:17641]
  Cofactors: Mg(2+), pyridoxal 5'-phosphate
  Location: Plastid, chloroplast
  Function: Involved in the biosynthesis of pyridine alkaloid natural products, leading mainly to the production of anabasine, anatabine, nicotine and nornicotine, effective deterrents against herbivores with antiparasitic and pesticide properties (neurotoxins); nornicotine serves as the precursor in the synthesis of the carcinogen compound N'-nitrosonornicotine (NNN) (PubMed:32242247). Required for the biosynthesis of putrescine (By similarity). Catalyzes the first step of polyamine (PA) biosynthesis to produce putrescine from arginine (By similarity).
  Evidence for the pathway: experimental (PMID:32242247)
Member: Arginine decarboxylase 1B, chloroplastic, gene ADC1B, UniProt A0A1S3WYR7, EC 4.1.1.19
  L-arginine + H(+) = agmatine + CO2 [RHEA:17641]
  Cofactors: Mg(2+), pyridoxal 5'-phosphate
  Location: Plastid, chloroplast
  Evidence for the pathway: experimental (PMID:32242247)
Member: L-aspartate oxidase 2-a, chloroplastic, gene AO-2A, UniProt A0A1S3YEG8, EC 1.4.3.16
  L-aspartate + O2 = iminosuccinate + H2O2 [RHEA:25876]
  Cofactors: FAD
  Location: Plastid, chloroplast
  Evidence for the pathway: experimental (PMID:32242247)
Member: L-aspartate oxidase 2-b, chloroplastic, gene AO-2B, UniProt A0A1S4BJT3, EC 1.4.3.16
  L-aspartate + O2 = iminosuccinate + H2O2 [RHEA:25876]
  Cofactors: FAD
  Location: Plastid, chloroplast
  Evidence for the pathway: experimental (PMID:32242247)
Member: Berberine bridge enzyme-like A, gene BBLA, UniProt F1T160, EC 1.1.1.-
  Cofactors: FAD
  Location: Vacuole
  Function: Involved in the biosynthesis of pyridine alkaloid natural products, leading mainly to the production of anabasine, anatabine, nicotine and nornicotine, effective deterrents against herbivores with antiparasitic and pesticide properties (neurotoxins); nornicotine serves as the precursor in the synthesis of the carcinogen compound N'-nitrosonornicotine (NNN) (PubMed:21343426). Catalyzes a late oxidation step subsequent to the pyridine ring condensation reaction in the biosynthesis of alkaloids (PubMed:21343426).
  Evidence for the pathway: experimental (PMID:21343426)
Member: Berberine bridge enzyme-like B, gene BBLB, UniProt A7WPL6, EC 1.1.1.-
  Cofactors: FAD
  Location: Vacuole
  Function: Involved in the biosynthesis of pyridine alkaloid natural products, leading mainly to the production of anabasine, anatabine, nicotine and nornicotine, effective deterrents against herbivores with antiparasitic and pesticide properties (neurotoxins); nornicotine serves as the precursor in the synthesis of the carcinogen compound N'-nitrosonornicotine (NNN) (PubMed:21343426). Catalyzes a late oxidation step subsequent to the pyridine ring condensation reaction in the biosynthesis of alkaloids (PubMed:21343426).
  Evidence for the pathway: experimental (PMID:21343426)
Member: Berberine bridge enzyme-like C-1, gene BBLC, UniProt F1T161, EC 1.1.1.-
  Cofactors: FAD
  Location: Vacuole
  Function: Involved in the biosynthesis of pyridine alkaloid natural products, leading mainly to the production of anabasine, anatabine, nicotine and nornicotine, effective deterrents against herbivores with antiparasitic and pesticide properties (neurotoxins); nornicotine serves as the precursor in the synthesis of the carcinogen compound N'-nitrosonornicotine (NNN) (PubMed:21343426). Catalyzes a late oxidation step subsequent to the pyridine ring condensation reaction in the biosynthesis of alkaloids (PubMed:21343426).
  Evidence for the pathway: experimental (PMID:21343426)
Member: Berberine bridge enzyme-like D-1, gene BBLD, UniProt A0A1S3YTK9, EC 1.1.1.-
  Cofactors: FAD
  Location: Vacuole
  Function: Involved in the biosynthesis of pyridine alkaloid natural products, leading mainly to the production of anabasine, anatabine, nicotine and nornicotine, effective deterrents against herbivores with antiparasitic and pesticide properties (neurotoxins); nornicotine serves as the precursor in the synthesis of the carcinogen compound N'-nitrosonornicotine (NNN) (By similarity). Catalyzes a late oxidation step subsequent to the pyridine ring condensation reaction in the biosynthesis of alkaloids (By similarity).
  Evidence for the pathway: by similarity
Member: Cytochrome P450 82E3, gene CYP82E3, UniProt Q38Q84, EC 1.14.14.-
  Cofactors: heme
  Location: Membrane; Single-pass membrane protein
  Function: No nicotine N-demethylase activity.
  Evidence for the pathway: experimental (PMID:17102129)
Member: Nicotine N-demethylase CYP82E4, gene CYP82E4, UniProt Q38Q87, EC 1.14.14.-
  (S)-nicotine + reduced [NADPH--hemoprotein reductase] + O2 => (S)-nornicotine + formaldehyde + oxidized [NADPH--hemoprotein reductase] + H2O + H(+) [RHEA:70999] PMID:16192354, PMID:17102129
  Cofactors: heme
  Location: Membrane; Single-pass membrane protein
  Evidence for the pathway: experimental (PMID:16192354, PMID:17102129)
Member: Diamine oxidase [copper-containing] 1, peroxisomal, gene DAO1, UniProt A0A1S3XSG2, EC 1.4.3.-, 1.4.3.21
  a primary methyl amine + O2 + H2O => an aldehyde + H2O2 + NH4(+) [RHEA:16153] PMID:24287136
  N-methylputrescine + O2 + H2O => 4-methylaminobutanal + H2O2 + NH4(+) [RHEA:71015]
  Cofactors: Mn(2+), Cu cation, Zn(2+), L-topaquinone residue
  Location: Peroxisome
  Evidence for the pathway: experimental (PMID:16656744)
Member: Berberine bridge enzyme-like C-2, gene LOC107789210, UniProt A0A1S3ZQ17, EC 1.1.1.-
  Cofactors: FAD
  Location: Vacuole
  Function: Involved in the biosynthesis of pyridine alkaloid natural products, leading mainly to the production of anabasine, anatabine, nicotine and nornicotine, effective deterrents against herbivores with antiparasitic and pesticide properties (neurotoxins); nornicotine serves as the precursor in the synthesis of the carcinogen compound N'-nitrosonornicotine (NNN) (By similarity). Catalyzes a late oxidation step subsequent to the pyridine ring condensation reaction in the biosynthesis of alkaloids (By similarity).
  Evidence for the pathway: by similarity
Member: Berberine bridge enzyme-like D-2, gene LOC107821171, UniProt A0A1S4CPU8, EC 1.1.1.-
  Cofactors: FAD
  Location: Vacuole
  Function: Involved in the biosynthesis of pyridine alkaloid natural products, leading mainly to the production of anabasine, anatabine, nicotine and nornicotine, effective deterrents against herbivores with antiparasitic and pesticide properties (neurotoxins); nornicotine serves as the precursor in the synthesis of the carcinogen compound N'-nitrosonornicotine (NNN) (By similarity). Catalyzes a late oxidation step subsequent to the pyridine ring condensation reaction in the biosynthesis of alkaloids (By similarity).
  Evidence for the pathway: by similarity
Member: N-methylputrescine oxidase 1, peroxisomal, gene MPO1, UniProt A0A1S4BDC4, EC 1.4.3.-, 1.4.3.21
  a primary methyl amine + O2 + H2O => an aldehyde + H2O2 + NH4(+) [RHEA:16153] PMID:17174363, PMID:17283012, PMID:24287136
  N-methylputrescine + O2 + H2O => 4-methylaminobutanal + H2O2 + NH4(+) [RHEA:71015] PMID:17174363, PMID:17283012, PMID:24287136
  Cofactors: Cu cation, Zn(2+), Mn(2+), L-topaquinone residue
  Location: Peroxisome
  Function: Involved in the biosynthesis of pyridine alkaloid natural products, leading mainly to the production of anabasine, anatabine, nicotine and nornicotine, effective deterrents against herbivores with antiparasitic and pesticide properties (neurotoxins); nornicotine serves as the precursor in the synthesis of the carcinogen compound N'-nitrosonornicotine (NNN) (PubMed:16656744, PubMed:17174363, PubMed:17283012). Amine oxidase which mediates the deamination of N-methylputrescine to produce 4-methylaminobutanal (PubMed:17174363, PubMed:17283012). Oxidizes preferentially N-methylated amines (PubMed:24287136).
  Evidence for the pathway: experimental (PMID:16656744, PMID:17174363, PMID:17283012)
Member: Ornithine decarboxylase 1A, chloroplastic, gene ODC1A, UniProt A0A1S4AUX8, EC 4.1.1.17
  L-ornithine + H(+) = putrescine + CO2 [RHEA:22964]
  Cofactors: pyridoxal 5'-phosphate
  Location: Plastid, chloroplast
  Evidence for the pathway: experimental (PMID:32242247)
Member: Ornithine decarboxylase 1B, chloroplastic, gene ODC1B, UniProt P93351, EC 4.1.1.17
  L-ornithine + H(+) = putrescine + CO2 [RHEA:22964]
  Cofactors: pyridoxal 5'-phosphate
  Location: Plastid, chloroplast
  Function: Involved in the biosynthesis of pyridine alkaloid natural products, leading mainly to the production of anabasine, anatabine, nicotine and nornicotine, effective deterrents against herbivores with antiparasitic and pesticide properties (neurotoxins); nornicotine serves as the precursor in the synthesis of the carcinogen compound N'-nitrosonornicotine (NNN) (PubMed:27126795, PubMed:32242247). Catalyzes the first and rate-limiting step of polyamine biosynthesis that converts ornithine into putrescine, which is the precursor for the polyamines, spermidine and spermine (By similarity). Polyamines are essential for cell proliferation and are implicated in cellular processes, ranging from DNA replication to apoptosis (By similarity).
  Evidence for the pathway: experimental (PMID:32242247)
Member: Putrescine N-methyltransferase 1, gene PMT1, UniProt Q42963, EC 2.1.1.53
  putrescine + S-adenosyl-L-methionine = N-methylputrescine + S-adenosyl-L-homocysteine + H(+) [RHEA:15037] PMID:8038607, PMID:9620262
  Function: Involved in the biosynthesis of pyridine alkaloid natural products, leading mainly to the production of anabasine, anatabine, nicotine and nornicotine, effective deterrents against herbivores with antiparasitic and pesticide properties (neurotoxins); nornicotine serves as the precursor in the synthesis of the carcinogen compound N'-nitrosonornicotine (NNN) (PubMed:31276744, PubMed:34095742, PubMed:8038607). Methyltransferase that mediates the conversion of putrescine to N-methylputrescine (PubMed:8038607, PubMed:9620262). Promotes leaves ripening (PubMed:34095742).
  Evidence for the pathway: experimental (PMID:8038607)
Member: Putrescine N-methyltransferase 2, gene PMT2, UniProt Q9SEH7, EC 2.1.1.53
  putrescine + S-adenosyl-L-methionine = N-methylputrescine + S-adenosyl-L-homocysteine + H(+) [RHEA:15037]
  Evidence for the pathway: curator inference
Member: Putrescine N-methyltransferase 3, gene PMT3, UniProt Q9SEH5, EC 2.1.1.53
  putrescine + S-adenosyl-L-methionine = N-methylputrescine + S-adenosyl-L-homocysteine + H(+) [RHEA:15037]
  Evidence for the pathway: curator inference
Member: Putrescine N-methyltransferase 4, gene PMT4, UniProt Q9SEH4, EC 2.1.1.53
  putrescine + S-adenosyl-L-methionine = N-methylputrescine + S-adenosyl-L-homocysteine + H(+) [RHEA:15037]
  Evidence for the pathway: curator inference
Member: Quinolinate phosphoribosyltransferase [decarboxylating] 1a, gene QPT1a, UniProt A0A1S4D475, EC 2.4.2.19
  quinolinate + 5-phospho-alpha-D-ribose 1-diphosphate + 2 H(+) => nicotinate beta-D-ribonucleotide + CO2 + diphosphate [RHEA:12733] PMID:23953973, PMID:25582664
  Evidence for the pathway: curator inference (PMID:23953973, PMID:25582664)
Member: Quinolinate phosphoribosyltransferase [decarboxylating] 1b, gene QPT1b, UniProt A0A1S4DF18, EC 2.4.2.19
  quinolinate + 5-phospho-alpha-D-ribose 1-diphosphate + 2 H(+) => nicotinate beta-D-ribonucleotide + CO2 + diphosphate [RHEA:12733] PMID:23953973, PMID:25582664
  Function: Involved in the biosynthesis of pyridine alkaloid natural products, leading mainly to the production of anabasine, anatabine, nicotine and nornicotine, effective deterrents against herbivores with antiparasitic and pesticide properties (neurotoxins); nornicotine serves as the precursor in the synthesis of the carcinogen compound N'-nitrosonornicotine (NNN) (Probable) (PubMed:31276744). Involved in the catabolism of quinolinic acid (QA) (Probable).
  Evidence for the pathway: curator inference (PMID:23953973, PMID:25582664)
Member: Quinolinate phosphoribosyltransferase [decarboxylating] 2a, mitochondrial, gene QPT2a, UniProt A0A1S4DFD3, EC 2.4.2.19
  quinolinate + 5-phospho-alpha-D-ribose 1-diphosphate + 2 H(+) => nicotinate beta-D-ribonucleotide + CO2 + diphosphate [RHEA:12733] PMID:22525250, PMID:23953973, PMID:25582664
  Location: Mitochondrion
  Evidence for the pathway: curator inference (PMID:22525250, PMID:23953973, PMID:25582664)
Member: Quinolinate phosphoribosyltransferase [decarboxylating] 2b, mitochondrial, gene QPT2b, UniProt A0A1S4CL59, EC 2.4.2.19
  quinolinate + 5-phospho-alpha-D-ribose 1-diphosphate + 2 H(+) => nicotinate beta-D-ribonucleotide + CO2 + diphosphate [RHEA:12733] PMID:22525250, PMID:23953973, PMID:25582664
  Location: Mitochondrion
  Function: Involved in the biosynthesis of pyridine alkaloid natural products, leading mainly to the production of anabasine, anatabine, nicotine and nornicotine, effective deterrents against herbivores with antiparasitic and pesticide properties (neurotoxins); nornicotine serves as the precursor in the synthesis of the carcinogen compound N'-nitrosonornicotine (NNN) (Probable) (PubMed:31276744). Involved in the catabolism of quinolinic acid (QA) (Probable).
  Evidence for the pathway: curator inference (PMID:22525250, PMID:23953973, PMID:25582664)
Member: Quinolinate synthase, chloroplastic, gene QS, UniProt A0A1S4BZI5, EC 2.5.1.72
  iminosuccinate + dihydroxyacetone phosphate = quinolinate + phosphate + 2 H2O + H(+) [RHEA:25888]
  Cofactors: [4Fe-4S] cluster
  Location: Plastid, chloroplast
  Evidence for the pathway: experimental (PMID:31276744)
Member: Quinolinate synthase, chloroplastic, gene QS, UniProt A0A1S4CB73, EC 2.5.1.72
  iminosuccinate + dihydroxyacetone phosphate = quinolinate + phosphate + 2 H2O + H(+) [RHEA:25888]
  Cofactors: [4Fe-4S] cluster
  Location: Plastid, chloroplast
  Function: Involved in the biosynthesis of pyridine alkaloid natural products, leading mainly to the production of anabasine, anatabine, nicotine and nornicotine, effective deterrents against herbivores with antiparasitic and pesticide properties (neurotoxins); nornicotine serves as the precursor in the synthesis of the carcinogen compound N'-nitrosonornicotine (NNN) (PubMed:23953973, PubMed:31276744). Catalyzes the condensation of iminoaspartate with dihydroxyacetone phosphate to form quinolinate (By similarity).
  Evidence for the pathway: experimental (PMID:31276744)

Pathway: nicotine biosynthesis (alkaloid biosynthesis) in Nicotiana tabacum (Common tobacco).
